MNXR196638: RXN-11827.c

Reaction: NADH + Psicopyranose + H(+) = D-altritol + NAD(+)
Mass and charge balanced.
Compounds:
- NADH (MNXM10; chebi:57945), C21H27N7O14P2, charge -2, SMILES NC(=O)C1=CN([C@@H]2O[C@H](COP(=O)([O-])OP(=O)([O-])OC[C@H]3O[C@@H](N4C=NC5=C4N=CN=C5N)[C@H](O)[C@@H]3O)[C@@H](O)[C@H]2O)C=CC1
- Psicopyranose (MNXM1372105; chebi:187912), C6H12O6, charge 0, SMILES OCC1(O)OC[C@@H](O)[C@@H](O)[C@H]1O
- H(+) (MNXM1; mnx:PROTON), H, charge 1, SMILES [H+]
- D-altritol (MNXM11270; chebi:134311), C6H14O6, charge 0, SMILES OC[C@@H](O)[C@H](O)[C@H](O)[C@H](O)CO
- NAD(+) (MNXM8; chebi:57540), C21H26N7O14P2, charge -1, SMILES NC(=O)C1=CC=C[N+]([C@@H]2O[C@H](COP(=O)([O-])OP(=O)([O-])OC[C@H]3O[C@@H](N4C=NC5=C4N=CN=C5N)[C@H](O)[C@@H]3O)[C@@H](O)[C@H]2O)=C1
EC numbers: 1.1.1.15 (D-iditol 2-dehydrogenase)

The same reaction in each source database:
- ModelSEED rxn22172 (RXN-11827.c): NAD + D-Talitol = NADH + H+ + D-Psicose
